MNXR206801: reaction in the MetaNetX namespace

Reaction: rosuvastatin [side 1] = rosuvastatin [side 2]
Mass and charge balanced. Transport between compartments.
Compounds:
- rosuvastatin (MNXM1368486; chebi:38545), C22H28FN3O6S, charge 0, SMILES CC(C)C1=NC(N(C)S(C)(=O)=O)=NC(C2=CC=C(F)C=C2)=C1/C=C/[C@@H](O)C[C@@H](O)CC(=O)O

The same reaction in each source database:
- VMH RSVitr: rosuvastatin [cytosol] => rosuvastatin [endoplasmic reticulum]
- VMH RSVte: rosuvastatin [cytosol] => rosuvastatin [extracellular]
- VMH RSVtepp: rosuvastatin [cytosol] => rosuvastatin [periplasm]
- VMH RSVtev: rosuvastatin [cytosol] => rosuvastatin [extracellular]
- VMH RSVtex: rosuvastatin [extracellular] => rosuvastatin [periplasm]
